A KEGG ortholog group

[Pathways]
- Homologous recombination (map03440)

[Functional classification]
- KEGG Orthology (KO) > Brite Hierarchies > Protein families: genetic information processing > DNA repair and recombination proteins
- DNA repair and recombination proteins > Eukaryotic type > DSBR (double strand breaks repair) > HR (homologous recombination) > RecA family proteins

The ortholog described above: RAD51-like protein 1
KEGG ortholog K10869
Symbol: RAD51L1, RAD51B

[Genes in model organisms]
- Homo sapiens (human): RAD51B
- Mus musculus (house mouse): Rad51b
- Arabidopsis thaliana (thale cress): RAD51B
- Rattus norvegicus (rat): Rad51b
- Danio rerio (zebrafish): rad51b
- Oryza sativa japonica (Japanese rice): 4337655

[References]
- Liu N et al. Involvement of Rad51C in two distinct protein complexes of Rad51 paralogs in human cells. Nucleic Acids Res 30:1009-15 (2002) doi:10.1093/nar/30.4.1009
